The Transmembrane Protein 223 (TMEM223) Family (TC 8.A.115)

Transporter Classification Database family. Class 8: Accessory Factors Involved in Transport; subclass 8.A: Auxiliary transport proteins.

The Transmembrane Protein 223 (TMEM223) Family TMEM223 regulates the activity of CaV2.2 (Mallmann et al. 2019). It lowers the average current density, accelerates the kinetics of cumulative current inactivation and slows the kinetics of recovery from inactivation. TMEM223 interacts directly with Cav2.2 and negatively modulate Ca2+ entry via this channel protein, and this interaction is required for proper transmitter release and/or for dendritic plasticity under physiological conditions (Mallmann et al. 2019). Pain-causing stinging nettle toxins target TMEM233, and this interaction modulates NaV1.7 function (Jami et al. 2023). Excelsatoxin A (ExTxA), a pain-causing knottin peptide from the Australian stinging tree Dendrocnide excelsa, is the first reported plant-derived Na(V) channel modulating peptide toxin. Jami et al. 2023 showed that TMEM233, a member of the dispanin family of transmembrane proteins expressed in sensory neurons, is essential for the pharmacological activity of ExTxA at NaV channels, and that co-expression of TMEM233 modulates the gating properties of NaV1.7. This family may be distantly related to TC family 8.A.58.